Caption: Mitochondrial dysfunction in AD pathogenesis. Aβ and Tau initiate mitochondrial dysfunctions that can result in the modulation of several factors. ROS is generated, which causes lipid peroxidation and DNA damage to initiate apoptosis. Damaged mitochondria demonstrate a decrease in mitochondrial membrane potential (ΔΨm) as a result of the activation of mitochondrial permeability transition pores (mPTPs), which release cytochrome c and apoptosis-inducing factor (AIF), and consequently, initiate apoptosis pathway. Aβ and pTau improve mitochondrial fission and mitophagy.
Paper: Potential Therapeutic Role of Phytochemicals to Mitigate Mitochondrial Dysfunctions in Alzheimer’s Disease. Md. Ataur Rahman, et al. Antioxidants (Basel). 2021 Jan;10(1):23. PMC7823298, F2
Pathway figure: Mitochondrial dysfunction in AD pathogenesis
